EC 1.14.19.31: acyl-lipid (7-3)-desaturase (BRENDA)
Synonyms: CrDELTA4FAD, DELTA4 desaturase, DELTA4 fatty acid desaturase, DELTA4-desaturase, DELTA4-fatty acid desaturase, Egd4p, MGDG-specific DELTA4-desaturase, monogalactosyldiacylglycerol-specific DELTA4-desaturase, Old4p, PlDES1, PsD4Des
MetaCyc pathways: docosahexaenoate biosynthesis I (lower eukaryotes)

Tonon, T.; Sayanova, O.; Michaelson, L.V.; Qing, R.; Harvey, D.; Larson, T.R.; Li, Y.; Napier, J.A.; Graham, I.A. Fatty acid desaturases from the microalga Thalassiosira pseudonana (2005), FEBS J., 272, 3401-3412.
Organisms: Thalassiosira pseudonana
Protein: gene TpdesK
Natural substrates and products: docosa-7,10,13,16,19-pentaenoic acid + 2 ferrocytochrome b5 + O2 + 2 H+ -> docosa-4,7,10,13,16,19-hexaenoic acid + 2 ferricytochrome b5 + 2 H2O
Cofactors: cytochrome b5
Function: evolution (the enzyme belongs to the front-end desaturases, phylogenetic analysis and tree, overview. Introns appear to have evolved independently among Tpdes genes); metabolism (the enzyme is involved in production of the health beneficial polyunsaturated fatty acid docosahexaenoic acid)
Source tissue: the enzyme is expressed during the exponential phase of growth
Cloning: gene TpdesK, encoded on chromosome 5, the gene has a single intron, phylogenetic analysis and tree, recombinant expression in Saccharomyces cerevisiae strain W303A1
Names used: DELTA4-desaturase

Tripodi, K.E.; Buttigliero, L.V.; Altabe, S.G.; Uttaro, A.D. Functional characterization of front-end desaturases from trypanosomatids depicts the first polyunsaturated fatty acid biosynthetic pathway from a parasitic protozoan (2006), FEBS J., 273, 271-280.
Organisms: Leishmania major, Leishmania major Friedlin, Trypanosoma brucei, Trypanosoma brucei 427, Trypanosoma cruzi, Trypanosoma cruzi CL Brener
Protein: LMJF_14_1340 (Q4QFK0) (gene LMJF_14_1340) [Leishmania major, Leishmania major Friedlin]; Tb10.6k15.3610 (Q38AQ3) (can be classified as DELTA4 desaturase due to its HX3HH motif; gene Tb10.6k15.3610) [Trypanosoma brucei, Trypanosoma brucei 427]; Tc00.1047053510181.20 (Q4DDJ1) (can be classified as DELTA4 desaturase due to its HX3HH motif; gene Tc00.1047053510181.20) [Trypanosoma cruzi, Trypanosoma cruzi CL Brener]
Substrates and products: 22:4 DELTA7,10,13,16-docosatetraenoic acid + 2 ferrocytochrome b5 + O2 + 2 H+ -> 22:5 DELTA4,7,10,13,16-docosapentaenoic acid + 2 ferricytochrome b5 + 2 H2O [Trypanosoma brucei, Trypanosoma brucei 427]; 22:5 DELTA7,10,13,16,19-docosapentaenoic acid + 2 ferrocytochrome b5 + O2 + 2 H+ -> 22:6 DELTA4,7,10,13,16,19-docosahexaenoic acid + 2 ferricytochrome b5 + 2 H2O [Trypanosoma brucei, Trypanosoma brucei 427]; docosa-7,10,13,16,19-pentaenoic acid + 2 ferrocytochrome b5 + O2 + 2 H+ -> docosa-4,7,10,13,16,19-hexaenoic acid + 2 ferricytochrome b5 + 2 H2O [Leishmania major, Trypanosoma cruzi, Trypanosoma cruzi CL Brener, Leishmania major Friedlin]; docosa-7,10,13,16-tetraenoic acid + 2 ferrocytochrome b5 + O2 + 2 H+ -> docosa-4,7,10,13,16-pentaenoic acid + 2 ferricytochrome b5 + 2 H2O [Leishmania major, Trypanosoma cruzi, Trypanosoma cruzi CL Brener, Leishmania major Friedlin]
Cofactors: cytochrome b5 [Leishmania major, Trypanosoma cruzi, Trypanosoma brucei]
Function: evolution (the enzyme belongs to the front-end desaturases, phylogenetic analysis, overview. The HX3HH motif can be used to a priori characterize the enzyme as front-end DELTA4 desaturase) [Leishmania major, Trypanosoma cruzi, Trypanosoma brucei]; metabolism (the enzyme is involved in the pathway for very-long-chain polyunsaturated fatty acid biosynthesis existing in the protozoan. The enzymes involved in polyunsaturated fatty acid biosynthesis (i.e. DELTA6, DELTA8, DELTA5 and DELTA4 desaturases) are named front-end desaturases, because they introduce a double bond between a pre-existent olefinic bond and the carboxyl end of the fatty acid molecule. A complete pathway for very-long-chain polyunsaturated fatty acid biosynthesis is functional in Leishmania major using DELTA6, DELTA5 and DELTA4 desaturases) [Leishmania major]; metabolism (the enzymes involved in polyunsaturated fatty acid biosynthesis (i.e. DELTA6, DELTA8, DELTA5 and DELTA4 desaturases) are named front-end desaturases, because they introduce a double bond between a pre-existent olefinic bond and the carboxyl end of the fatty acid molecule. In trypanosomes, only DELTA4-desaturases are present from a complete pathway for very-long-chain polyunsaturated fatty acid biosynthesis) [Trypanosoma cruzi]; metabolism (the enzymes involved in polyunsaturated fatty acid biosynthesis (i.e. DELTA6, DELTA8, DELTA5 and DELTA4 desaturases) are named front-end desaturases, because they introduce a double bond between a pre-existent olefinic bond and the carboxyl end of the fatty acid molecule. In trypanosomes, only DELTA4-desaturases are present from a complete pathway for very-long-chain polyunsaturated fatty acid biosynthesis, the enzyme is also able to use n-3 and n-6 fatty acid isomers) [Trypanosoma brucei]
Localisation: kinetoplast [Leishmania major, Trypanosoma cruzi, Trypanosoma brucei]
Cloning: DNA and amino acid sequence determination and analysis, sequence comparison, phylogenetic analysis, recombinant functional expression in Saccharomyces cerevisiae strain HH3 [Leishmania major, Trypanosoma cruzi, Trypanosoma brucei]
Names used: DELTA4 desaturase [Leishmania major, Trypanosoma cruzi, Trypanosoma brucei]

Tonon, T.; Harvey, D.; Larson, T.R.; Graham, I.A. Identification of a very long chain polyunsaturated fatty acid DELTA4-desaturase from the microalga Pavlova lutheri (2003), FEBS Lett., 553, 440-444.
Organisms: Diacronema lutheri, Diacronema lutheri CCAP 931/1
Protein: Plesd1 (Q6VPV2) [Diacronema lutheri, Diacronema lutheri CCAP 931/1]
Substrates and products: a (7Z,10Z,13Z,16Z)-docosa-7,10,13,16-tetraenoyl-[glycerolipid] + 2 ferrocytochrome b5 + O2 + 2 H+ -> a (4Z,7Z,10Z,13Z,16Z)-docosa-4,7,10,13,16-pentaenoyl-[glycerolipid] + ferricytochrome b5 + 2 H2O [Diacronema lutheri, Diacronema lutheri CCAP 931/1]; a (7Z,10Z,13Z,16Z,19Z)-docosa-7,10,13,16,19-pentaenoyl-[glycerolipid] + 2 ferrocytochrome b5 + O2 + 2 H+ -> a (4Z,7Z,10Z,13Z,16Z,19Z)-docosa-4,7,10,13,16,19-hexaenoyl-[glycerolipid] + ferricytochrome b5 + 2 H2O [Diacronema lutheri, Diacronema lutheri CCAP 931/1]
Expression: up-regulated (Pldes1 expression is 4fold higher during the mid-exponential phase of growth compared to late exponential and stationary phases) [Diacronema lutheri]
Subunits: x * 49000, SDS-PAGE [Diacronema lutheri]
Molecular weight: 49000 Da (x * 49000, SDS-PAGE) [Diacronema lutheri]
Names used: DELTA4-desaturase [Diacronema lutheri]; PlDES1 [Diacronema lutheri]

Qiu, X.; Hong, H.; MacKenzie, S.L. Identification of a DELTA4 fatty acid desaturase from Thraustochytrium sp. involved in the biosynthesis of docosahexanoic acid by heterologous expression in Saccharomyces cerevisiae and Brassica juncea (2001), J. Biol. Chem., 276, 31561-31566.
Organisms: Thraustochytrium sp., Thraustochytrium sp. ATCC 21685
Protein: Fad4 (Q8S3C0) [Thraustochytrium sp., Thraustochytrium sp. ATCC 21685]
Reaction and mechanism: a (7Z,10Z,13Z,16Z)-docosa-7,10,13,16-tetraenoyl-[glycerolipid] + 2 ferrocytochrome b5 + O2 + 2 H+ = a (4Z,7Z,10Z,13Z,16Z)-docosa-4,7,10,13,16-pentaenoyl-[glycerolipid] + ferricytochrome b5 + 2 H2O ((1)) [Thraustochytrium sp.]; a (7Z,10Z,13Z,16Z,19Z)-docosa-7,10,13,16,19-pentaenoyl-[glycerolipid] + 2 ferrocytochrome b5 + O2 + 2 H+ = a (4Z,7Z,10Z,13Z,16Z,19Z)-docosa-4,7,10,13,16,19-hexaenoyl-[glycerolipid] + ferricytochrome b5 + 2 H2O ((1)) [Thraustochytrium sp.]
Substrates and products: a (7Z,10Z,13Z,16Z)-docosa-7,10,13,16-tetraenoyl-[glycerolipid] + 2 ferrocytochrome b5 + O2 + 2 H+ -> a (4Z,7Z,10Z,13Z,16Z)-docosa-4,7,10,13,16-pentaenoyl-[glycerolipid] + ferricytochrome b5 + 2 H2O [Thraustochytrium sp., Thraustochytrium sp. ATCC 21685]; a (7Z,10Z,13Z,16Z,19Z)-docosa-7,10,13,16,19-pentaenoyl-[glycerolipid] + 2 ferrocytochrome b5 + O2 + 2 H+ -> a (4Z,7Z,10Z,13Z,16Z,19Z)-docosa-4,7,10,13,16,19-hexaenoyl-[glycerolipid] + ferricytochrome b5 + 2 H2O [Thraustochytrium sp., Thraustochytrium sp. ATCC 21685]
Function: metabolism (the enzyme is involved in the biosynthesis of docosahexanoic acid) [Thraustochytrium sp.]
Subunits: x * 49800, calculated fropm sequence [Thraustochytrium sp.]
Molecular weight: 49800 Da (x * 49800, calculated fropm sequence) [Thraustochytrium sp.]
Cloning: heterologous expression in Saccharomyces cerevisiae and Brassica juncea respectively. Introduction of the full-length enzyme into Brassica juncea under the control of the 35S promoter results in the production of (4Z,7Z,10Z,13Z,16Z,19Z)-docosa-4,7,10,13,16,19-hexaeno in leaves when exogenously supplied with (7Z,10Z,13Z,16Z,19Z)-docosa-7,10,13,16,19-pentaenoic acid [Thraustochytrium sp.]
Names used: DELTA4 fatty acid desaturase [Thraustochytrium sp.]

Zhou, X.R.; Robert, S.S.; Petrie, J.R.; Frampton, D.M., Mansour, M.P.; Blackburn, S.I.; Nichols, P.D.; Green, A.G.; Singh, S.P. Isolation and characterization of genes from the marine microalga Pavlova salina encoding three front-end desaturases involved in docosahexaenoic acid biosynthesis (2007), Phytochemistry, 68, 785-796.
Organisms: Rebecca salina
Protein: D4Des (A0PJ29)
Substrates and products: a (7Z,10Z,13Z,16Z)-docosa-7,10,13,16-tetraenoyl-[glycerolipid] + 2 ferrocytochrome b5 + O2 + 2 H+ -> a (4Z,7Z,10Z,13Z,16Z)-docosa-4,7,10,13,16-pentaenoyl-[glycerolipid] + ferricytochrome b5 + 2 H2O; a (7Z,10Z,13Z,16Z,19Z)-docosa-7,10,13,16,19-pentaenoyl-[glycerolipid] + 2 ferrocytochrome b5 + O2 + 2 H+ -> a (4Z,7Z,10Z,13Z,16Z,19Z)-docosa-4,7,10,13,16,19-hexaenoyl-[glycerolipid] + ferricytochrome b5 + 2 H2O
Expression: down-regulated (the expression is reduced when Pavlova salina is grown at 15°C. The ratio of expression of desaturases in samples grown at 25°C and 20°C, is 5times greater for the DELTA4-desaturase than for the DELTA5-desaturase gene); up-regulated (higher growth temperature increases the expression of front-end desaturase genes)
Cloning: expression in yeast and in Arabidopsis
Names used: DELTA4 desaturase; PsD4Des

Meyer, A.; Cirpus, P.; Ott, C.; Schlecker, R.; Zähringer, U.; Heinz, E. Biosynthesis of docosahexaenoic acid in Euglena gracilis: Biochemical and molecular evidence for the involvement of a DELTA4-fatty acyl group desaturase (2003), Biochemistry, 42, 9779-9788.
Organisms: Euglena gracilis, no activity in Crypthecodinium cohnii, no activity in Schizochytrium sp., Thraustochytrium sp.
Substrates and products: the enzyme catalyzes the conversion of 2-docosapentaenoic acid (DPA, 22:5 DELTA7,10,13,16,19) to docosahexaenoic acid (DHA) by direct DELTA4-desaturation, not substrate breakdown and resynthesis. The enzyme shows strict DELTA4-regioselectivity and requires the presence of a DELTA7-double bond in the substrate. Positional analysis of phosphatidylcholine revealed that the proportion of the DELTA4-desaturated products is up to 20times higher in the sn-2 position than in the sn-1 position [Euglena gracilis]; the enzyme catalyzes the conversion of [2-(14)C]-docosapentaenoic acid (DPA, 22:5 DELTA7,10,13,16,19) to docosahexaenoic acid (DHA) by direct DELTA4-desaturation, not substrate breakdown and resynthesis. The enzyme shows strict DELTA4-regioselectivity and requires the presence of a DELTA7-double bond in the substrate. Positional analysis of phosphatidylcholine revealed that the proportion of the DELTA4-desaturated products is up to 20times higher in the sn-2 position than in the sn-1 position [Thraustochytrium sp.]
Cloning: DNA and amino acid sequence determination and analysis [Euglena gracilis, Thraustochytrium sp.]
Names used: DELTA4-fatty acid desaturase [Euglena gracilis, Thraustochytrium sp.]

Zไuner, S.; Jochum, W.; Bigorowski, T.; Benning, C. A Cytochrome b5-containing plastid-located fatty acid desaturase from Chlamydomonas reinhardtii (2012), Eukaryot. Cell, 11, 856-863.
Organisms: Chlamydomonas reinhardtii
Protein: CHLREDRAFT_32523 (I2CYZ4) (gene CrDELTA4FAD)
Substrates and products: the recombinant His-tagged cytochrome b5 domain of the enzyme is active in vitro
Cofactors: cytochrome b5 (cytochrome b5 is the primary electron donor for endoplasmic reticulum desaturases. The soluble cytochrome b5 domain corresponds to amino acids 48 to 147)
Function: malfunction (enzyme knockdown lines show decreases in the 16:4 and 18:3-9,12,15 acyl groups in lipids, fatty acid profile, overview); overproduction of the enzyme in Chlamydomonas not only increases levels of 16:4 acyl groups in cell extracts but specifically increases the total amount of monogalactosyldiacylglycerol, fatty acid profile, overview; physiological function (the enzyme is involved in synthesis of the plastid lipid monogalactosyldiacylglycerol (MGDG) in the green alga Chlamydomonas reinhardtii occuring preferentially as a molecular species containing alpha-linolenic acid 18:3-9,12,15 in the sn-1 position and (4Z,7Z,10Z,13Z)-hexadeca-4,7,10,13-tetraenoic acid (16:4) in the sn-2 position of the glycerol backbone, fatty acid profile, overview)
Localisation: chloroplast (plastid envelope); endoplasmic reticulum; membrane (membrane-bound enzyme, showing all characteristic features of a membrane-bound desaturase, including three histidine boxes and a transit peptide for chloroplast targeting)
Cloning: gene CrDELTA4FAD, DNA and amino acid sequence determination and analysis, phylogenetic analysis, expression of GFP-tagged enzyme in Chlamydomonas reinhardtii chloroplasts, recombinant expression of the His-tagged cytochrome b5 domain (resdues 48-147) in Escherichia coli strain BL21(DE3)
Purification: recombinant His-tagged cytochrome b5 domain (residues 48-147) from Escherichia coli strain BL21(DE3) by nickel affinity chromatography
Names used: CrDELTA4FAD; MGDG-specific DELTA4-desaturase; monogalactosyldiacylglycerol-specific DELTA4-desaturase

Ahmann, K.; Heilmann, M.; Feussner, I. Identification of a DELTA4-desaturase from the microalga Ostreococcus lucimarinus (2011), Eur. J. Lipid Sci. Technol., 113, 832-840.
Organisms: Euglena gracilis, Euglena gracilis 1224-5/3, Ostreococcus sp. 'lucimarinus', Ostreococcus sp. 'lucimarinus' CCE9901
Protein: D4 (Q6WNG7) (gene Egd4) [Euglena gracilis, Euglena gracilis 1224-5/3]; OSTLU_28687 (A4RQJ7) (gene Old4) [Ostreococcus sp. 'lucimarinus', Ostreococcus sp. 'lucimarinus' CCE9901]
Natural substrates and products: the enzyme catalyzes the production of docosahexaenoic acid [Ostreococcus sp. 'lucimarinus', Ostreococcus sp. 'lucimarinus' CCE9901]
Substrates and products: substrate specificity, overview. The recombinant enzyme from Euglena gracilis expressed in Saccharomyces cerevisiae strain INVSc1 shows strongest activity of 15% toward 16:3(n-3) and desaturated 22:5(n-3) and 22:4(n-6) with efficiencies of 12 and 4%, respectively. The enzyme has no clear preference for desaturation of (n-3)- or (n-6)-substrates [Euglena gracilis, Euglena gracilis 1224-5/3]; substrate specificity, the enzyme prefers very long chain polyunsaturated fatty acids, overview. The preferred substrate of the recombinant enzyme from Ostreococcus lucimarinus expressed in Saccharomyces cerevisiae strain INVSc1 with a desaturation activity of about 10% is 22:5(n-3) followed by 22:4(n-6) with an efficiency of about 4%. 16:3(n-3) is desaturated very poorly with an efficiency of about 1%. The enzyme has no clear preference for desaturation of (n-3)- or (n-6)-substrates [Ostreococcus sp. 'lucimarinus', Ostreococcus sp. 'lucimarinus' CCE9901]
Cofactors: cytochrome b5 (the enzyme exhibits a cytochrome b5 domain fused to its amino terminus and three histidine boxes that are typically found in front-end desaturases) [Ostreococcus sp. 'lucimarinus', Euglena gracilis]
Function: evolution (the enzyme belongs to the front-end desaturases) [Ostreococcus sp. 'lucimarinus']; distribution of Egd4p desaturation products into different yeast lipid classes may indicate lipid-dependency [Euglena gracilis]; distribution of Old4p desaturation products into different yeast lipid classes may indicate lipid-dependency [Ostreococcus sp. 'lucimarinus']
Localisation: endoplasmic reticulum membrane [Ostreococcus sp. 'lucimarinus', Euglena gracilis]
Cloning: gene Egd4, DNA and amino acid sequence determination and analysis, phylogenetic tree, partly codon-optimized version of the cDNA, sequence comparison, recombinant expression in Saccharomyces cerevisiae strain INVSc1 in endoplasmic reticulum membrane,fatty acid analysis, overview. Expression of GFP-tagged enzyme [Euglena gracilis]; gene Old4, DNA and amino acid sequence determination and analysis, phylogenetic tree, partly codon-optimized version of the cDNA, sequence comparison, recombinant expression in Saccharomyces cerevisiae strain INVSc1 in endoplasmic reticulum membrane,fatty acid analysis, overview. Expression of GFP-tagged enzyme, GFP-Old4p does not form aggregates in yeast cells and localizes to the endoplasmic reticulum [Ostreococcus sp. 'lucimarinus']
Names used: DELTA4-desaturase [Ostreococcus sp. 'lucimarinus', Euglena gracilis]; DELTA4-fatty acid desaturase [Ostreococcus sp. 'lucimarinus', Euglena gracilis]; Egd4p [Euglena gracilis]; Old4p [Ostreococcus sp. 'lucimarinus']

Morais, S.; Mourente, G.; Martinez, A.; Gras, N.; Tocher, D.R. Docosahexaenoic acid biosynthesis via fatty acyl elongase and DELTA4-desaturase and its modulation by dietary lipid level and fatty acid composition in a marine vertebrate (2015), Biochim. Biophys. Acta, 1851, 588-597 .
Organisms: Solea senegalensis
Protein: G8HYS6
Function: metabolism (the enzyme is involved in docosahexaenoic acid synthesis pathway in the teleost Solea senegalensis)
Expression: down-regulated (in fasting conditions the effect of lipid level possibly prevails over or interacted with fatty acid composition in regulating the expression of DELTA4fad, which is down-regulated in the liver of fish fed the high lipid diets); up-regulated (dietary vegetable oil induced a significant up-regulation of DELTA4fad transcripts in the liver 6 h after feeding)
Source tissue: enterocyte; hepatocyte; intestine; liver
Names used: DELTA4 desaturase; DELTA4Fad

Park, H.G.; Park, W.J.; Kothapalli, K.S.; Brenna, J.T. The fatty acid desaturase 2 (FADS2) gene product catalyzes DELTA4 desaturation to yield n-3 docosahexaenoic acid and n-6 docosapentaenoic acid in human cells (2015), FASEB J., 29, 3911-3919 .
Organisms: Papio anubis
Protein: FADS2 (B8R1K0)
Substrates and products: the FADS2 classical transcript mediates direct DELTA4-desaturation of 22:5n-3 to 22:6n-3 (docosahexaenoic acid) and of 22:4n-6 to 22:5n-6. The evidence supports trifunctionality of FADS2. The classical transcript shows DELTA6, DELTA8, and DELTA4 activities in mammals
Localisation: mitochondrion (the localization of FADS2 in mitochondria, supports the involvement of this organelle in long-chain polyunsaturated fatty acid synthesis)
Source tissue: liver
Cloning: expression in MCF-7 human breast cancer cells. MCF-7 cells stably expressing FADS1 and FADS2
Names used: FADS2